Lipoprotein biosynthesis (signal peptide cleavage) in Escherichia coli O9:H4 (strain HS)

Class: Protein modification

Member: Lipoprotein signal peptidase, gene lspA (EcHS_A0029), UniProt A7ZVX5, EC 3.4.23.36
  Release of signal peptides from bacterial membrane prolipoproteins. Hydrolyzes -Xaa-Yaa-Zaa-|-(S,diacylglyceryl)Cys-, in which Xaa is hydrophobic (preferably Leu), and Yaa (Ala or Ser) and Zaa (Gly or Ala) have small, neutral side chains.
  Location: Cell inner membrane; Multi-pass membrane protein
  Evidence for the pathway: by sequence model
